Text mining of the figure suggests these Homo sapiens genes: HIF1A, MYC, EGF, KRAS, OGT, OGA

Caption: Cancer cell metabolic changes linked to hyper-O-GlcNAcylation. The hexosamine biosynthetic pathway (HBP) outlined in orange boxes integrates metabolic intermediates to generate the end-product UDP-GlcNAc. Glucose is transported into cells by glucose transporters such as Glut1 and then first phosphorylated by hexokinase to generate glucose-6-phosphate. Glucose-6-phosphate can be shunted into the PPP which produces nucleotides and NAPDH, or converted into fructose-6-phosphate. While most fructose-6-phosphate continues through glycolysis to produce pyruvate, some is directed into the HBP. GFAT, the HBP rate-limiting enzyme, irreversibly transfers the amino group from glutamine to fructose-6-phosphate, generating glucosamine-6-phosphate and glutamate. Glucosamine-6-phosphate is ultimately converted to UDP-GlcNAc, which is used by OGT to attach O-GlcNAc to hydroxyl groups of serine and/or threonine residues of cytosolic and nuclear proteins. O-GlcNAc is removed by OGA. Cancer cell metabolic changes including increased glucose uptake (due to “Warburg effect”) and increased glutamine uptake (along with elevated UTP and acetyl-CoA production) cooperate to maximize flux through the HBP. Oncogenes such as HIF1α, Kras, and c-Myc regulate cancer cell shifts to aerobic glycolysis and glutaminolysis, including upregulation of glucose and glutamine transporters and increased expression of GFAT. Additionally, the level of OGT is increased and the level of OGA is decreased. In sum, cancer cell metabolic reprogramming leads to increased HBP flux, elevated UDP-GlcNAc, and ultimately hyper-O-GlcNAcylation. Proteins and metabolic intermediates in red are increased in cancer cells. G6P: Glucose-6-phosphate; F6P: fructose-6-phosphate; FBP fructose 1,6-bisphosphate, PEP phosphoenolpyruvate, GFAT glutamine: fructose-6-phosphate amidotransferase, MCT4 monocarboxylate transporter, OAA oxaloacetate, PFK1 phosphofructokinase 1, PKM2 pyruvate kinase M2. Reprinted from, with permission.
Paper: Glycosylation Changes in Brain Cancer. Lucas Veillon, et al. ACS Chem Neurosci. ;9(1):51-72. PMC5771830, Figure 5
Pathway figure: Cancer cell metabolic changes linked to hyper-O-GlcNAcylation
